Pathway figure: Diagram illustrating Functional JAK STAT PathwayThis “JAK STAT” pathway appears to be ubiquitous amongst vertebrates
Paper: JAK2 V617F: A Single Mutation in the Myeloproliferative Group of Disorders. Donal McLornan, et al. Ulster Med J. 2006 May;75(2):112-119. PMC1891745, Fig 1
Candidate Homo sapiens genes, from OCR of the figure and alias matching: AN, EPO, GRB2

Caption: Diagram illustrating Functional JAK STAT PathwayThis “JAK STAT” pathway appears to be ubiquitous amongst vertebrates. Following ligand binding the activated JAK2 protein catalyses tyrosine phosphorylation in the cytoplasmic domain of the receptor and also leads to phospharylation of the Signal Transducers and Activators of Transcription (STATS).Phosphorylation of STAT leads to dimerisation via conserved Src homology 2 (SH2) domains. Translocation of these dimers to the nucleus then occurs facilitated via Nucleoprotein Interactor 1 (NPI-1). Subsequent regulation of gene expression following interaction with DNA response elements occurs. This leads to a transcriptional response. There is also interaction with the RAS/MAPK, Pl-3 K and Akt downstream pathways.Under normal conditions the enhanced gene expression is under complex negative feedback mechanisms including amongst others the production of the negative regulator Suppressors of Cytokine Signalling (SOCS).
